Reaction: N-carbamoylsarcosine amidohydrolase
KEGG reaction R01563

Equation:
N-Carbamoylsarcosine + H2O <=> Sarcosine + CO2 + Ammonia

Compounds:
* H2O (C00001, H2O)
* CO2 (C00011, CO2)
* Ammonia (C00014, NH3)
* Sarcosine (C00213, C3H7NO2)
* N-Carbamoylsarcosine (C01043, C4H8N2O3)

Substrate-product pairs:
* Sarcosine / N-Carbamoylsarcosine (RC00547)

Pathways:
* Arginine and proline metabolism (map00330)
* Metabolic pathways (map01100)

Enzymes:
* N-carbamoylsarcosine amidase (EC 3.5.1.59)

Orthologs:
* N-carbamoylsarcosine amidase (K08687)

Cross-references:
* RHEA: 20060
